Regulon: PreQ1 regulon
Species: Clostridium nexile DSM 1787
Database: RegPrecise 3
Biological process: Queuosine biosynthesis
Effector: Pre-queuosine1
Regulator family: RF00522
Regulog: PreQ1 - Clostridiaceae
Regulator type: RNA regulatory element
Size: 4 genes in 2 operons
Method: comparative genomics reconstruction; positions are relative to the first gene's start codon

Regulated operons:
Operon queT
  Element: AAAGAGTGTTCGCGA... at -55 (score 20.9)
  queT (CLONEX_03575): Substrate-specific component QueT (COG4708) of predicted queuosine-regulated ECF transporter
Operon iunH-qrtT-qrtT
  Element: CTGGACTGGTTCGAA... at -87 (score 49.7)
  iunH (CLONEX_00551): preQ1-regulated inosine-uridine nucleoside hydrolase (EC 3.2.2.1)
  qrtT (CLONEX_00552): Substrate-specific component STY3230 of queuosine-regulated ECF transporter
  qrtT (CLONEX_00553): Substrate-specific component STY3230 of queuosine-regulated ECF transporter
